MNXR104971: Tetradecanoate transport via proton symport

Reaction: PMF (MNXM01) [side 1] + tetradecanoate (MNXM314) [side 1] = PMF (MNXM01) [side 2] + tetradecanoate (MNXM314) [side 2]
Mass and charge balanced. Transport between compartments.
Compounds:
- PMF (MNXM01; mnx:PMF), H, charge 1, SMILES [H+]
- tetradecanoate (MNXM314; chebi:30807), C14H27O2, charge -1, SMILES CCCCCCCCCCCCCC(=O)[O-]

The same reaction in each source database:
- BiGG TTDCAt2 (Tetradecanoate transport via proton symport): H+ [cytosol] + Tetradecanoate (n-C14:0) [cytosol] = H+ [extracellular] + Tetradecanoate (n-C14:0) [extracellular]
- BiGG TTDCAt2pp (Tetradecanoate transport via proton symport): H+ [cytosol] + Tetradecanoate (n-C14:0) [cytosol] = H+ [periplasm] + Tetradecanoate (n-C14:0) [periplasm]
- ModelSEED rxn10163 (Tetradecanoate transport via proton symport; TTDCAt2): H+ [outside] + Myristic acid [outside] = H+ [inside] + Myristic acid [inside]
- VMH TTDCAt2: h [extracellular] + tetradecanoate (n-C14:0) [extracellular] => h [cytosol] + tetradecanoate (n-C14:0) [cytosol]
- VMH TTDCAt2pp: h [periplasm] + tetradecanoate (n-C14:0) [periplasm] => h [cytosol] + tetradecanoate (n-C14:0) [cytosol]
